EC 2.3.1.265: phosphatidylinositol dimannoside acyltransferase

Other names: PIM2 acyltransferase
Class: Transferases (EC 2.-.-.-) > Acyltransferases (EC 2.3.-.-) > Transferring groups other than amino-acyl groups (EC 2.3.1.-)
Reaction catalysed:
- a 2,6-O-bis(alpha-D-mannopyranosyl)-1-phosphatidyl-1D-myo-inositol + an acyl-CoA = a 2-O-(alpha-D-mannosyl)-6-O-(6-O-acyl-alpha-D-mannosyl)-1-phosphatidyl-1D-myo-inositol + CoA
- a 1,2-diacyl-sn-glycero-3-phospho-[alpha-D-mannopyranosyl-(1<->6)-D-myo-inositol] + an acyl-CoA = a 1,2-diacyl-sn-glycero-3-phospho-[alpha-D-6-acyl-mannopyranosyl-(1<->6)-D-myo-inositol] + CoA
Rhea reactions: a 1,2-diacyl-sn-glycero-3-phospho-[alpha-D-mannopyranosyl-(1<->6)-D-myo-inositol] + an acyl-CoA = a 1,2-diacyl-sn-glycero-3-phospho-[alpha-D-6-acyl-mannopyranosyl-(1<->6)-D-myo-inositol] + CoA (RHEA:47412); a 2,6-O-bis(alpha-D-mannopyranosyl)-1-phosphatidyl-1D-myo-inositol + an acyl-CoA = a 2-O-(alpha-D-mannosyl)-6-O-(6-O-acyl-alpha-D-mannosyl)-1-phosphatidyl-1D-myo-inositol + CoA (RHEA:52436)
Comments:
- The enzyme, found in Corynebacteriales, is involved in the biosynthesis of phosphatidyl-myo-inositol mannosides (PIMs).
Pathways recorded on its proteins:
- Phospholipid metabolism; phosphatidylinositol metabolism (3)

Swiss-Prot proteins (3 in 3 organisms):
- Mycobacterium tuberculosis (strain ATCC 25618 / H37Rv): patA (P9WMB5)
- Mycobacterium tuberculosis (strain CDC 1551 / Oshkosh): patA (P9WMB4)
- Mycolicibacterium smegmatis (strain ATCC 700084 / mc(2)155) (Mycobacterium smegmatis): patA (A0QWG5)
